Organism: Mus musculus
Source: miRTarBase
Content: experimentally tested microRNA to target interactions; genes are those of the organism named

Repressed targets with strong evidence (2):
- Il25 (interleukin 25): Luciferase reporter assay, RNA-seq, qRT-PCR; PMID 32779953
- Il1r1 (interleukin 1 receptor, type I): Luciferase reporter assay (site GGCCAGGACCGCTCAGAGAGCCATG); PMID 23440414

Weak evidence from HITS-CLIP, PMID 19536157 (2):
- Adamts14 (ADAM metallopeptidase with thrombospondin type 1 motif 14)
- Nup133 (nucleoporin 133)

Weak evidence from HITS-CLIP, PMID 21258322 (2):
- Mbd4 (methyl-CpG binding domain protein 4)
- Scd1 (stearoyl-Coenzyme A desaturase 1)

Weak evidence from HITS-CLIP, PMID 23142080 (1):
- Nppc (natriuretic peptide type C)

Weak evidence from HITS-CLIP, PMID 25083871 (2):
Aoc3 Cep170

microRNA: mmu-miR-135b-5p
